gpr109al (ZFIN:ZDB-GENE-090205-1)
Organism: Danio rerio
Type: Gene Ontology causal activity model

Annotated activities:
- ZDB-GENE-090205-1 acts causally upstream of or within response to hypoxia [PMID 18752667]
- ZDB-GENE-090205-1 acts causally upstream of or within response to vitamin B3 [PMID 18752667]